ERGIC2 (ERGIC and golgi 2)
Signalling relations curated in SPIKE. Organism: Homo sapiens.

- Interacts with: MAPK3 (Y2H) [PMID 18624398]; FCGR2C (IP) [PMID 17785206]